OptFlux repository model iCyp752: Polyprenyl Metabolism
Organism: an organism that the file does not name
1 reaction and 1 gene.
The model file names no subsystems; reactions are grouped by the subsystem or pathway that their identifiers have in BiGG, VMH, KEGG or MetaCyc, so a group may be only a fragment of its pathway.

reaction | equation | compartment | EC | gene rule | PMID
2C-methyl-D-erythritol 2,4 cyclodiphosphate dehydratase | NADH + 2-C-methyl-D-erythritol2-4-cyclodiphosphate → H2O + NAD + 1-Hydroxy-2-methyl-2-butenyl 4-diphosphate | cytosol | - | PCC8801_2798 | -